CDC42BPA (CDC42 binding protein kinase alpha (DMPK-like))
Signalling relations curated in SPIKE. Organism: Homo sapiens.

- Downstream: CDC42BPA activates (+) LIMK1 by phosphorylation [Sumi 2001, PMID 11340065]
- Downstream: CDC42BPA activates (+) LIMK2 by phosphorylation [Sumi 2001, PMID 11340065]
- Interacts with: CDC42 (Y2H) [PMID 17145710]; RHOQ (Y2H) [PMID 15194684, 17145710]; CDC42BPA (IP) [PMID 11283256]; CDC42BPA (IP) [PMID 11283256]; MYO18A [PMID 18854160]